jasmonoyl-L-amino acid 12-hydroxylase
EC 1.14.14.48
Class: Oxidoreductases > Acting on paired donors, with incorporation or reduction of molecular oxygen > With reduced flavin or flavoprotein as one donor, and incorporation of one atom of oxygen into the other donor
Systematic name: jasmonoyl-L-amino acid,[reduced NADPH---hemoprotein reductase]:oxygen oxidoreductase (12-hydroxylating)
Also called: CYP94B1 (gene name); CYP94B3 (gene name)

Reaction
  a jasmonoyl-L-amino acid + [reduced NADPH---hemoprotein reductase] + O2 = a 12-hydroxyjasmonoyl-L-amino acid + [oxidized NADPH---hemoprotein reductase] + H2O

Reactions in KEGG
  Jasmonoyl-L-amino acid + [Reduced NADPH---hemoprotein reductase] + Oxygen <=> 12-Hydroxyjasmonoyl-L-amino acid + [Oxidized NADPH---hemoprotein reductase] + H2O (R11806)

Substrates
  jasmonoyl-L-amino acid; [reduced NADPH---hemoprotein reductase]; O2

Products
  12-hydroxyjasmonoyl-L-amino acid; [oxidized NADPH---hemoprotein reductase]; H2O

Comment
  A cytochrome P450 (heme thiolate) enzyme found in plants. The enzyme acts on jasmonoyl-L-amino acid conjugates, catalysing the hydroxylation of the C-12 position of jasmonic acid. While the best studied substrate is (+)-7-epi-jasmonoyl-L-isoleucine, the enzyme was shown to be active with jasmonoyl-L-valine and jasmonoyl-L-phenylalanine, and is likely to be active with other jasmonoyl-amino acid conjugates.

Orthologs
  jasmonoyl-L-amino acid 12-hydroxylase (CYP94B, K20665): Arabidopsis CYP94B2, CYP94B3, CYP94B1

History
  EC 1.14.14.48 created 2017

References
  Koo AJ et al. Cytochrome P450 CYP94B3 mediates catabolism and inactivation of the plant hormone jasmonoyl-L-isoleucine. Proc Natl Acad Sci U S A 108:9298-303 (2011) PMID:21576464
  Kitaoka N et al. Arabidopsis CYP94B3 encodes jasmonyl-L-isoleucine 12-hydroxylase, a key enzyme in the oxidative catabolism of jasmonate. Plant Cell Physiol 52:1757-65 (2011) PMID:21849397
  Heitz T et al. Cytochromes P450 CYP94C1 and CYP94B3 catalyze two successive oxidation steps of plant hormone Jasmonoyl-isoleucine for catabolic turnover. J Biol Chem 287:6296-306 (2012) PMID:22215670
  Kitaoka N et al. CYP94B3 activity against jasmonic acid amino acid conjugates and the elucidation  of 12-O-beta-glucopyranosyl-jasmonoyl-L-isoleucine as an additional metabolite. Phytochemistry 99:6-13 (2014) PMID:24467969
  Koo AJ et al. Endoplasmic reticulum-associated inactivation of the hormone jasmonoyl-L-isoleucine by multiple members of the cytochrome P450 94 family in Arabidopsis. J Biol Chem 289:29728-38 (2014) PMID:25210037
  Widemann E et al. Sequential oxidation of Jasmonoyl-Phenylalanine and Jasmonoyl-Isoleucine by multiple cytochrome P450 of the CYP94 family through newly identified aldehyde intermediates. Phytochemistry 117:388-99 (2015) PMID:26164240
